Pathway figure: Helicobacter pylori-Mediated Oxidative Stress and Gastric Diseases: A Review
Paper: Helicobacter pylori-Mediated Oxidative Stress and Gastric Diseases: A Review. Lu Han, et al. Front Microbiol. 2022;13:811258. PMC8860906, F1
Text mining of the figure suggests these Homo sapiens genes: CDH1, CTNNB1, FOS, FOXO4, ATG12, BCL6, NAPA, SMO

Caption: The colonization and reproduction of Helicobacter pylori (HP) are closely related to its chemotaxis, adhesion, colonization, virulence, inflammation, and host immune tolerance. It mediates the inflammatory response in the gastric epithelium through pathological processes such as oxidative stress, DNA methylation, and cell proliferation, which subsequently cause DNA damage, autophagy, apoptosis, and abnormal cell proliferation, to ultimately provide a pathological basis for cancer development. (1) Cytotoxin-associated gene (cag) pathogenicity island (CagPAI) can contribute to the opening of the type-IV secretion system (T4SS) channels and assist in the release of cytotoxin-associated gene A (CagA) from HP into gastric mucosal epithelial cells, thereby promoting the breakdown of β-catenin/a-catenin and actin filament complexes, leading to β-catenin accumulation. In addition, vacuolized cytotoxin (VacA) enters the gastric epithelial cells and further promotes β-catenin accumulation by inactivating GSK-3. When β-catenin enters into the nucleus, it forms a complex with LEF and TCF, thereby activating the expression of genes encoding cyclin D1 (cyclin-D1) and c-Myc, which leads to abnormal cell proliferation. In addition, CagA mediates the NF-kB/ERK/FOXO4 pathway to regulate the apoptotic and autophagic processes in gastric epithelial cells, which is in concert with other pro-inflammatory responses involved in the regulation of physiological processes of cell proliferation that leads to the malignant transformation of gastric mucosal epithelial cells to cancer cells. (2) Hrta secreted by HP, can cut E-calmodulin, disrupt intercellular adhesion, and lose cell polarity, providing conditions for HP colonization. Meanwhile, BabA, SabA, and HopQ can bind to their corresponding receptors on the mucus layer (LewisB, Stalyl–Lewlsx, and CEACAM, respectively), while the receptors of OipA, HopZ, and Hom remain uncleared. These outer membrane proteins (OMPs) promote the HP adhesion to host cells, and in combination with lipopolysaccharides (LPS)-binding complex, lead to the activation of NF-kB and other chemokines [IL-2 and interleukin-8 (IL-8)]. (3) VacA released by HP, can also bind to the receptors of tyrosine kinase, and cause Src to phosphorylate CagA, which triggers SHP2 to bind to PI-3 kinase, allowing the activation of Ras, Raf, and ERK. Phosphorylated ERK translocates to the nucleus with the activation of ELK1 and SRF complexes and induces c-Fos and c-Jun gene expressions. In addition, VacA also increases the activity of spermidine oxidase (SMO); both of these pathways can lead to DNA damage with a high expression of inflammatory factors. (4) NapA, another virulence factor of HP, is recruited by neutrophils that exert a significant role in releasing exogenous reactive oxygen species (ROS) in an attempt to clear the infection of HP, which in turn causes more damage in the gastric mucosa.
